# References for The Ferroportin (Fpn) Family (TC 2.A.100)

Anderson, G.J., D.M. Frazer, A.T. McKie, S.J. Wilkins, and C.D. Vulpe. (2002). The expression and regulation of the iron transport molecules hephaestin and IREG1: implications for the control of iron export from the small intestine. Cell Biochem. Biophys. 36: 137-146.
Bessman, N.J., J.R.R. Mathieu, C. Renassia, L. Zhou, T.C. Fung, K.C. Fernandez, C. Austin, J.B. Moeller, S. Zumerle, S. Louis, S. Vaulont, N.J. Ajami, H. Sokol, G.G. Putzel, T. Arvedson, R.E. Sockolow, S. Lakhal-Littleton, S.M. Cloonan, M. Arora, C. Peyssonnaux, and G.F. Sonnenberg. (2020). Dendritic cell-derived hepcidin sequesters iron from the microbiota to promote mucosal healing. Science 368: 186-189.
Chen J. and Enns CA. (2012). Hereditary hemochromatosis and transferrin receptor 2. Biochim Biophys Acta. 1820(3):256-63.
Chen, H., T. Su, Z.K. Attieh, T.C. Fox, A.T. McKie, G.J. Anderson, and C.D. Vulpe. (2003). Systemic regulation of HEPHAESTIN and IREG1 revealed in studies of genetic and nutritional iron deficiency. Blood 102: 1893-1899.
Chung, J., D.J. Haile, and M. Wessling-Resnick. (2004). Copper-induced ferroportin-1 expression in J774 macrophages is associated with increased iron efflux. Proc. Natl. Acad. Sci. USA 101: 2700-2705.
Cioffi, A.G., J. Hou, A.S. Grillo, K.A. Diaz, and M.D. Burke. (2015). Restored Physiology in Protein-Deficient Yeast by a Small Molecule Channel. J. Am. Chem. Soc. 137: 10096-10099.
Conte, S., D. Stevenson, I. Furner, and A. Lloyd. (2009). Multiple antibiotic resistance in Arabidopsis is conferred by mutations in a chloroplast-localized transport protein. Plant Physiol. 151: 559-573.
Delaby, C., N. Pilard, H. Puy, and F. Canonne-Hergaux (2008). Sequential regulation of ferroportin expression after erythrophagocytosis in murine macrophages: early mRNA induction by haem, followed by iron-dependent protein expression. Biochem J 411: 123-31.
Deshpande, C.N., T.A. Ruwe, A. Shawki, V. Xin, K.R. Vieth, E.V. Valore, B. Qiao, T. Ganz, E. Nemeth, B. Mackenzie, and M. Jormakka. (2018). Calcium is an essential cofactor for metal efflux by the ferroportin transporter family. Nat Commun 9: 3075.
Fraenkel, P.G., D. Traver, A. Donovan, D. Zahrieh, and L.I. Zon. (2005). Ferroportin1 is required for normal iron cycling in zebrafish. J Clin Invest 115: 1532-1541.
Grillo, A.S., A.M. SantaMaria, M.D. Kafina, A.G. Cioffi, N.C. Huston, M. Han, Y.A. Seo, Y.Y. Yien, C. Nardone, A.V. Menon, J. Fan, D.C. Svoboda, J.B. Anderson, J.D. Hong, B.G. Nicolau, K. Subedi, A.A. Gewirth, M. Wessling-Resnick, J. Kim, B.H. Paw, and M.D. Burke. (2017). Restored iron transport by a small molecule promotes absorption and hemoglobinization in animals. Science 356: 608-616.
Guellec, J., A. Elbahnsi, M. Le Tertre, K. Uguen, I. Gourlaouen, C. Férec, C. Ka, I. Callebaut, and G. Le Gac. (2019). Molecular model of the ferroportin intracellular gate and implications for the human iron transport cycle and hemochromatosis type 4A. FASEB J. 33: 14625-14635.
Juneja, P., N. Rashid, F. Abul Qais, S. Tanwar, I. Sultan, F. Ahmad, and S.U. Rehman. (2024). Alternative splicing generates a novel ferroportin isoform with a shorter C-terminal and an intact iron- and hepcidin-binding property. IUBMB Life 76: 523-533.
Ka, C., J. Guellec, X. Pepermans, C. Kannengiesser, C. Ged, W. Wuyts, D. Cassiman, V. de Ledinghen, B. Varet, C. de Kerguenec, C. Oudin, I. Gourlaouen, T. Lefebvre, C. Férec, I. Callebaut, and G. Le Gac. (2018). The R178Q mutation is a recurrent cause of hemochromatosis and is associated with a novel pathogenic mechanism. Haematologica 103: 1796-1805.
Knutson, M.D., M. Oukka, L.M. Koss, F. Aydemir, and M. Wessling-Resnick. (2005). Iron release from macrophages after erythrophagocytosis is up-regulated by ferroportin 1 overexpression and down-regulated by hepcidin. Proc. Natl. Acad. Sci. USA 102: 1324-1328.
Le Gac G., Ka C., Joubrel R., Gourlaouen I., Lehn P., Mornon JP., Ferec C. and Callebaut I. (2013). Structure-function analysis of the human ferroportin iron exporter (SLC40A1): effect of hemochromatosis type 4 disease mutations and identification of critical residues. Hum Mutat. 34(10):1371-80.
Le Tertre, M., A. Elbahnsi, C. Ka, I. Callebaut, and G. Le Gac. (2021). Insights into the Role of the Discontinuous TM7 Helix of Human Ferroportin through the Prism of the Asp325 Residue. Int J Mol Sci 22:.
Madejczyk, M.S. and N. Ballatori. (2012). The iron transporter ferroportin can also function as a manganese exporter. Biochim. Biophys. Acta. 1818: 651-657.
McKie, A.T. and D.J. Barlow. (2004). The SLC40 basolateral iron transporter family (IREG1/ferroportin/MTP1). Pflugers Arch. 447: 801-806.
McKie, A.T., P. Marciani, A. Rolfs, K. Brennan, K. Wehr, D. Barrow, S. Miret, A. Bomford, T.J. Peters, F. Farzaneh, M.A. Hediger, M.W. Hentze, and R. J. Simpson. (2000). A novel duodenal iron-regulated transporter, IREG1, implicated in the basolateral transfer of iron to the circulation. Mol. Cell. 5: 299-309.
Morrissey, J., I.R. Baxter, J. Lee, L. Li, B. Lahner, N. Grotz, J. Kaplan, D.E. Salt, and M.L. Guerinot. (2009). The ferroportin metal efflux proteins function in iron and cobalt homeostasis in Arabidopsis. Plant Cell 21: 3326-3338.
Núñez, M.T., V. Tapia, A. Rojas, P. Aguirre, F. Gómez, and F. Nualart. (2010). Iron supply determines apical/basolateral membrane distribution of intestinal iron transporters DMT1 and ferroportin 1. Am. J. Physiol. Cell Physiol. 298: C477-485.
Rafiee, A., S. Fatemi, S. Jamili, S. Ajdari, F. Riazi-Rad, A. Memarnejadian, and M. Alimohammadian. (2012). Cloning, Expression and Characterization of Zebra Fish Ferroportin in Hek 293T Cell Line. Iran J Public Health 41: 79-86.
Rescigno, M. (2020). The "iron will" of the gut. Science 368: 129-130.
Taniguchi, R., H.E. Kato, J. Font, C.N. Deshpande, M. Wada, K. Ito, R. Ishitani, M. Jormakka, and O. Nureki. (2015). Outward- and inward-facing structures of a putative bacterial transition-metal transporter with homology to ferroportin. Nat Commun 6: 8545.
Tsuji, Y. (2020). Transmembrane protein western blotting: Impact of sample preparation on detection of SLC11A2 (DMT1) and SLC40A1 (ferroportin). PLoS One 15: e0235563.
Uguen, K., M. Le Tertre, D. Tchernitchko, A. Elbahnsi, S. Maestri, I. Gourlaouen, C. Férec, C. Ka, I. Callebaut, and G. Le Gac. (2024). The dual loss and gain of function of the FPN1 iron exporter results in the ferroportin disease phenotype. HGG Adv 5: 100335.
Wang, C., Y. Xiang, Y. Shao, and C. Li. (2024). Ferroptosis resists intracellular Vibrio splendidus AJ01 mediated by ferroportin in sea cucumber Apostichopus japonicus. Fish Shellfish Immunol 149: 109585.
Yang, F., X. Liu, M. Quinones, P.C. Melby, A. Ghio, and D.J. Haile. (2002). Regulation of reticuloendothelial iron transporter MTP1 (Slc11a3) by inflammation. J. Biol. Chem. 277: 39786-39791.
Yeh, K.Y., M. Yeh, and J. Glass. (2011). Interactions between ferroportin and hephaestin in rat enterocytes are reduced after iron ingestion. Gastroenterology 141: 292-9, 299.e1.
Zhou, F., Y. Yang, S. Chemuru, W. Cui, S. Liu, M. Gross, and W. Li. (2021). Footprinting Mass Spectrometry of Membrane Proteins: Ferroportin Reconstituted in Saposin A Picodiscs. Anal Chem 93: 11370-11378.